7,8-dihydroneopterin triphosphate biosynthesis in Lactococcus lactis subsp. lactis (strain IL1403) (Streptococcus lactis)

Class: Cofactor biosynthesis

Sub-pathway: 7,8-dihydroneopterin triphosphate from GTP
Step 1 of 1: Bifunctional protein FolKE, gene folKE (LL1154), UniProt Q9CGE3, EC 2.7.6.3, 3.5.4.16
  6-hydroxymethyl-7,8-dihydropterin + ATP = (7,8-dihydropterin-6-yl)methyl diphosphate + AMP + H(+) [RHEA:11412]
  GTP + H2O = 7,8-dihydroneopterin 3'-triphosphate + formate + H(+) [RHEA:17473]
